CX3 (CX3 (RAD51C-XRCC3))
Signalling relations curated in SPIKE. Organism: Homo sapiens.

Complex with members: XRCC3, RAD51C